# 2-halobenzoate 1,2-dioxygenase large subunit
KEGG ortholog K08686
Symbol: cbdA
EC: 1.14.12.13

Reactions catalysed
2-Chlorobenzoate + Oxygen + NADH <=> Cl- + Catechol + NAD+ + CO2 (R01033)

Pathways
Fluorobenzoate degradation (map00364)
Microbial metabolism in diverse environments (map01120)
Degradation of aromatic compounds (map01220)

Functional classification
Enzymes > 1. Oxidoreductases > 1.14  Acting on paired donors, with incorporation or reduction of molecular oxygen > 1.14.12  With NADH or NADPH as one donor, and incorporation of two atoms of oxygen into the other donor > 1.14.12.13  2-halobenzoate 1,2-dioxygenase

Cross-references
COG: COG4638
GO: 0018626

References
Haak B et al. Cloning, nucleotide sequence, and expression of the plasmid-encoded genes for the two-component 2-halobenzoate 1,2-dioxygenase from Pseudomonas cepacia 2CBS. J Bacteriol 177:667-75 (1995) PMID:7530709
